Heparan (cpd36193) in ModelSEED biochemistry

formula C68H100N4O55R3, charge -3; SMILES *[NH2+][C@@H](CO[C@@H]1OC[C@@H](O[C@@H]2O[C@H](CO)[C@H](O)[C@H](O[C@@H]3O[C@H](CO)[C@H](O)[C@H](O[C@@H]4O[C@H](C(=O)[O-])[C@@H](O[C@H]5O[C@H](CO)[C@@H](O[C@H]6O[C@H](C(=O)[O-])[C@@H](O[C@H]7O[C@H](CO)[C@@H](OC8O[C@H](C(=O)[O-])[C@@H](OC9O[C@H](CO)[C@@H](OC%10O[C@H](C(=O)[O-])[C@@H](O*)[C@H](O)[C@H]%10O)[C@H](O)[C@H]9NC(C)=O)[C@H](O)[C@H]8O)[C@H](O)[C@H]7NC(C)=O)[C@H](O)[C@H]6O)[C@H](O)[C@H]5NC(C)=O)[C@H](O)[C@H]4O)[C@H]3O)[C@H]2O)[C@H](O)[C@H]1O)C(*)=O

Synonyms: heparosan-[core protein]

MetaCyc Heparan

Formed in:
- GlcNAc-GlcA-GlcNAc-GlcA-Gal-Gal-Xyl-Core <=> Heparan (rxn44867)
Consumed in:
- Heparan <=> Heparan-sulfate-L-iduronate (rxn60117)